Type: synthetic organic

Targets:
- interleukin 1 receptor associated kinase 1 [IRAK1] (inhibitor, inhibition; pIC50 6.0; human)
- interleukin 1 receptor associated kinase 4 [IRAK4] (inhibitor, inhibition; pIC50 8.1; human)

Ligand: compound 7 [WO2012007375]